Selenocysteinyl-tRNA(Sec) biosynthesis in Rhodopseudomonas palustris (strain BisB18)

Class: Aminoacyl-tRNA biosynthesis

Sub-pathway: L-seryl-tRNA(Sec) from L-serine and tRNA(Sec)
Step 1 of 1: Serine--tRNA ligase, gene serS (RPC_2517), UniProt Q214W8, EC 6.1.1.11
  tRNA(Ser) + L-serine + ATP = L-seryl-tRNA(Ser) + AMP + diphosphate + H(+) [RHEA:12292]
  tRNA(Sec) + L-serine + ATP = L-seryl-tRNA(Sec) + AMP + diphosphate + H(+) [RHEA:42580]
  Location: Cytoplasm
  Evidence for the pathway: by sequence model
